Pathway figure: Simplified diagram of the HIF-1A pathway
Paper: Current Research on the Control Mechanisms of Cell Survival and Proliferation as Potential Interaction Sites with Pentacyclic Triterpenoids in Ovarian Cancer. Arkadiusz Orchel, et al. Int J Mol Sci. 2025 Dec;26(23). PMC12691802, F11
Automatic matches of the figure's words to Homo sapiens gene names (unchecked): HIF1A, PDC, VHL, PSMA1, PSMA2, PSMA3, PSMA4, PSMA5, PSMA6, PSMA7, PSMA8, PSMB1, PSMB10, PSMB2, PSMB3, PSMB4, PSMB5, PSMB6, PSMB7, PSMB8, PSMB9, PSMC1, PSMC2, PSMC3, PSMC4, PSMC5, PSMC6, PSMD1, PSMD10, PSMD11, PSMD12, PSMD13, PSMD14, PSMD2, PSMD3, PSMD4, PSMD5, PSMD6, PSMD7, PSMD8, PSMD9, PSME1, PSME2, PSME3, PSMF1, SEM1, USP5, PROM1, CD44, NANOG, SETD2, ARNT, SNAI1, ITK, SLC22A3

Caption: Simplified diagram of the HIF-1α pathway. Under normoxic conditions, HIF-α subunits are hydroxylated by PHDs, enabling recognition by the pVHL ubiquitin ligase complex and proteasomal degradation (upper part). During hypoxia, hydroxylation is suppressed, stabilizing HIF-α, which translocates to the nucleus, dimerizes with HIF-1β, and binds HREs to activate genes essential for cellular adaptation to low oxygen (lower part). The arrow and line indicate a stimulating effect
